MNXR120942: reaction in the MetaNetX namespace

Reaction: 5'-deoxyadenosine (MNXM1103313) + H(+) (MNXM1) + biotin (MNXM304) + L-methionine (MNXM738804) = S-adenosyl-L-methionine (MNXM1363767) + 4,5-secobiotin (MNXM735361)
Mass and charge balanced.

The same reaction in each source database:
- MetaCyc RXN-17473: S-adenosyl-L-methionine + 4,5-secobiotin => biotin + 5'-deoxyadenosine + L-methionine + H+
- ModelSEED rxn44707: S-Adenosyl-L-methionine + 9-mercaptodesthiobiotin = L-Methionine + H+ + BIOT + 5'-Deoxyadenosine
